Pathway: hydrogen sulfide biosynthesis
Organism: Parastagonospora nodorum (strain SN15 / ATCC MYA-4574 / FGSC 10173) (Glume blotch fungus) (Phaeosphaeria nodorum)

Class: Sulfur metabolism

Sub-pathway: sulfite from sulfate
Step 1 of 3: Sulfate adenylyltransferase, gene MET3, UniProt Q0V6P9, EC 2.7.7.4
  sulfate + ATP + H(+) = adenosine 5'-phosphosulfate + diphosphate [RHEA:18133]
  Regulation: Allosterically inhibited by 3'-phosphoadenosine 5'-phosphosulfate (PAPS).
  Location: Cytoplasm
  Function: Catalyzes the first intracellular reaction of sulfate assimilation, forming adenosine-5'-phosphosulfate (APS) from inorganic sulfate and ATP. Plays an important role in sulfate activation as a component of the biosynthesis pathway of sulfur-containing amino acids.
  Evidence for the pathway: by sequence model
